DRAIC (Homo sapiens): relations recorded in Comparative Toxicogenomics Database
This database curates links between chemicals and genes. Its gene-to-gene pairs are inferred by rule, often only because both genes are linked to the same chemical, so the cited papers may not show a direct effect.

DRAIC has its expression controlled by NOG [PMID 27188386].
DRAIC is affected by 4,4'-sulfonyldiphenol [PMID 31601247]; N,N-diethyl-m-toluamide [PMID 28991164]; aflatoxin B1 [PMID 27153756, 30157460]; bisphenol A [PMID 31601247]; butanal [PMID 26079696]; cyclosporin A [PMID 27989131]; dorsomorphin [PMID 27188386]; fipronil [PMID 28991164]; fulvestrant [PMID 31601247]; methylisothiazolinone [PMID 31629900]; nickel atom [PMID 25583101]; pentanal [PMID 26079696]; propanal [PMID 26079696]; valproic acid [PMID 25979313]; vorinostat [PMID 27188386].